Regulon: HmgS regulon
Organism: Alteromonadales bacterium TW-7
Source: RegPrecise 3
Regulator type: Transcription factor
Regulation mode: repressor
Size: 3 genes in 2 operons
Method: comparative genomics reconstruction; positions are relative to the first gene's start codon
Biological process: Tyrosine degradation
Regulator family: MarR
Regulator locus tag: ATW7_02747
Regulog: HmgS - Alteromonadales

Regulated operons:
- hmgA-hmgB. Site: TTGAAATTACTCTCAC at -79 (score 5.4). Genes: hmgA (ATW7_02742): Homogentisate 1,2-dioxygenase (EC 1.13.11.5); hmgB (ATW7_02737): Maleylacetoacetate isomerase (EC 5.2.1.2).
- hmgS. Site: GTGAGAGTAATTTCAA at 33 (score 5.4). Genes: hmgS (ATW7_02747): Tyrosine degradation transcriptional activator, MarR family.
